Organism: Encephalitozoon cuniculi (strain GB-M1) (Microsporidian parasite)

Member: Ubiquitin-related modifier 1, gene URM1 (ECU03_0800), UniProt Q8SW42
  Location: Cytoplasm
  Function: Acts as a sulfur carrier required for 2-thiolation of mcm(5)S(2)U at tRNA wobble positions of cytosolic tRNA(Lys), tRNA(Glu) and tRNA(Gln). Serves as sulfur donor in tRNA 2-thiolation reaction by being thiocarboxylated (-COSH) at its C-terminus by the MOCS3 homolog UBA4. The sulfur is then transferred to tRNA to form 2-thiolation of mcm(5)S(2)U. Prior mcm(5) tRNA modification by the elongator complex is required for 2-thiolation. Also acts as a ubiquitin-like protein (UBL) that is covalently conjugated via an isopeptide bond to lysine residues of target proteins such as AHP1. The thiocarboxylated form serves as substrate for conjugation and oxidative stress specifically induces the formation of UBL-protein conjugates.
  Evidence for the pathway: by sequence model

Pathway: 5-methoxycarbonylmethyl-2-thiouridine-tRNA biosynthesis (trna modification) in Encephalitozoon cuniculi (strain GB-M1) (Microsporidian parasite).
